CLDN5: innate immunity interactions
Curated in InnateDB. Organism: Homo sapiens.

CLDN5 interacts with GATA1 (physical association; CLDN5 dna). chromatin immunoprecipitation assay, epithelial cell, neuroblastoma cell line, PMID 24318462
CLDN5 interacts with GATA6 (physical association; CLDN5 dna). chromatin immunoprecipitation assay, epithelial cell, neuroblastoma cell line, PMID 24318462
CLDN5 interacts with SP1 (physical association; CLDN5 dna). chromatin immunoprecipitation assay, epithelial cell, neuroblastoma cell line, PMID 24318462
CLDN5 interacts with SP3 (physical association; CLDN5 dna). chromatin immunoprecipitation assay, epithelial cell, neuroblastoma cell line, PMID 24318462
KLF4 interacts with CLDN5 (physical association; CLDN5 dna). chromatin immunoprecipitation assay, epithelial cell, neuroblastoma cell line, PMID 24318462